illustrates one pathway accounting for the observed silylations, although details on the mechanism await further investigation
PMC2804976
